# Kdr

Organism: Mus musculus
Source: iPTMnet
Note: the organism is that of the substrates

Substrates (phosphorylation sites) (1):
- Kdr (kinase insert domain protein receptor): Y1052 (UniProt); Y1057 (UniProt); Y1212 (UniProt); PMID 15673613, 12023952
